Protein synthesis and degradation pathways in skeletal muscle
Short and long-term effects of leucine and branched-chain amino acid supplementation of a protein and energy reduced diet on muscle protein metabolism in neonatal pigs. Rodrigo Manjarín, et al. Amino Acids. 2018 Jul;50(7):943-959. PMC6371813, F1

Schematic representation of protein synthesis and degradation pathways in skeletal muscle. Briefly, insulin signals by activating the insulin receptor (IR) leading to protein kinase B activation (PKB). Upon activation, mTORC1 phosphorylates its downstream effectors, ribosomal protein S6 kinase 1 (S6K1) and eIF4E-binding protein-1 (4EBP1). Phosphorylated 4E-BP1 releases eIF4E from the inactive eIF4E·4E-BP1 complex to form the active eIF4G·eIF4E complex that binds to mRNA and initiates translation. Amino acid signaling toward protein synthesis is less well understood; nonetheless, the consensus is that amino acids activate substrates downstream of mTOR, leading also to an increase in protein translation initiation via S6K1 and eIF4G· eIF4E activation. Extracellular signal-regulated kinases 1 and 2 (ERK1/2) also activate the mTOR pathway in response to insulin and contractile activity. In addition, insulin inactivates the transcription factors of the forkhead box O (FOXO) family and AMP-activated protein kinase α (AMPKα), which in turn downregulates the transcription of the E3 ubiquitin ligases muscle Atrophy F-Box/Atrogin-1 (MAFbx/Atrogin-1) and muscle RING-finger protein-1 (MuRF1), decreasing overall protein degradation.

Candidate Homo sapiens genes, from OCR of the figure and alias matching: IRS1, FOXO1, EIF4E
